Reactions of a pathway with the enzymes measured for them
1. H+ + NADPH + O2 + Anhydrotetracycline <-> H2O + NADP+ + 12-Dehydrotetracycline
2. ATP + Acetyl-CoA + Hydrogencarbonate <-> ADP + Phosphate + Malonyl-CoA
   acetyl-CoA carboxylase (EC 6.4.1.2): Alopecurus myosuroides; Elaeis guineensis; Escherichia coli accD (P0A9Q5), accA (P0ABD5), accB (P0ABD8), accC (P24182); Festuca rubra; Gallus gallus ACAC (P11029); Homo sapiens ACACB (O00763), ACACA (Q13085); Rattus norvegicus Acacb (Q1HEC0); Zea mays
   biotin carboxylase (EC 2.1.3.15 6.3.4.14): Mycobacterium tuberculosis accD4 (O53578), accE5 (P96886), accA3 (P96890), accD5 (P9WQH7)
   activators (+): Citrate
   inhibitors (-): Fluazifop; Moiramide B; Palmitoyl-CoA; Quizalofop
   cofactors: Biotin; Mg2+

Pathway: Tetracycline biosynthesis (SABIO-RK).